Reaction: Hexadecanoyl-phosphate (n-C16:0) + acyl carrier protein = palmitoyl-[acyl-carrier protein] + phosphate
Not balanced or not checked.
Compounds:
- Hexadecanoyl-phosphate (n-C16:0) (MNXM147481; biggM:hdcap)
- acyl carrier protein (named as in the source reaction)
- palmitoyl-[acyl-carrier protein] (MNXM728536; chebi:5697), C16H31OS*, charge 0, SMILES [*]SC(=O)CCCCCCCCCCCCCCC
- phosphate (MNXM9; chebi:43474), HO4P, charge -2, SMILES [H]OP(=O)([O-])[O-]

The same reaction in each source database:
- BiGG: Acyl carrier protein + Hexadecanoyl-phosphate (n-C16:0) = H+ + Palmitoyl-ACP (n-C16:0ACP) + Phosphate

Names: Acyl-(acyl carrier protein):phosphate acyltransferase (C16:0)

Source identifiers: BiGG ACPPAT160
MetaNetX MNXR95398
